Curated chemical-gene interactions, Comparative Toxicogenomics Database
Organism: Danio rerio

Effects on cell and tissue processes:
- [mefentrifluconazole affects aspartate metabolic process] which affects the abundance of the compound, in Liver (PMID 34999168)

Compound: N-acetylaspartate (MeSH C000179)
